Relations of Homo sapiens THUMPD3 in Comparative Toxicogenomics Database, through Pathway Commons
Pathway Commons computed the links between genes from records about chemicals. Many just mean that two genes share a chemical or a treatment in the cited papers.

THUMPD3 has its expression controlled by FGF2 [PMID 37664457]; NOG [PMID 27188386].
THUMPD3 has its state changed by OGA.
THUMPD3 is affected by FR900359 [PMID 37730182]; Resveratrol [PMID 23557933]; Salinomycin [PMID 19682730]; acrylamide [PMID 32763439]; aflatoxin B1 [PMID 27153756]; aristolochic acid A [PMID 33212167]; benzo[a]pyrene [PMID 27901495]; benzo[a]pyrene diol epoxide I [PMID 20018196]; butanal [PMID 30002397]; cadmium dichloride [PMID 26472689]; caffeine [PMID 35688186]; coumarin [PMID 35688186]; dorsomorphin [PMID 27188386]; doxorubicin [PMID 29803840]; enzyme inhibitor [PMID 23301498]; formaldehyde [PMID 23649840]; heptanal [PMID 30002397]; hexanal [PMID 30002397]; ivermectin [PMID 32959892]; mercury dibromide [PMID 26272509, 27188386]; nonanal [PMID 30002397]; octanal [PMID 30002397]; ozone [PMID 35430440]; p-chloromercuribenzoic acid [PMID 26272509, 27188386]; pentanal [PMID 30002397].
THUMPD3 is affected by phenylmercury acetate [PMID 26272509, 27188386]; propanal [PMID 30002397]; sunitinib [PMID 31533062]; torcetrapib [PMID 23228038]; urethane [PMID 28818685]; valproic acid [PMID 25979313].